NSP1 (SGD:S000003577)
Organism: Saccharomyces cerevisiae S288C
Type: Gene Ontology causal activity model

Annotated activities:
- NSP1 acts in ribosomal small subunit export from nucleus [mutant phenotype: PMID 11739405]
- NSP1 acts in ribosomal large subunit export from nucleus [mutant phenotype: PMID 11071906]
- NSP1 acts in NLS-bearing protein import into nucleus [genetic interaction: PMID 15039779]
- NSP1 acts in tRNA export from nucleus [mutant phenotype: PMID 8524308]
- NSP1 acts in RNA export from nucleus [mutant phenotype: PMID 11352936]
- NSP1 acts in protein import into nucleus [mutant phenotype: PMID 12730220]
- NSP1 acts in poly(A)+ mRNA export from nucleus [genetic interaction: PMID 10952996]
- NSP1 has phospholipid binding [direct assay: PMID 17897934]
- NSP1 has structural constituent of nuclear pore [physical interaction: PMID 19098896]
Other statements:
- NSP1 (located in nuclear periphery) [high throughput direct assay: PMID 22842922]
- NSP1 (part of nuclear pore central transport channel) [direct assay: PMID 24574455]
- NSP1 (part of nuclear pore nuclear basket) [direct assay: PMID 9813081]
- NSP1 (part of nuclear pore) [direct assay: PMID 2112428]